L-threonine biosynthesis in Staphylococcus aureus (strain bovine RF122 / ET3-1)

Class: Amino-acid biosynthesis

Sub-pathway: L-threonine from L-aspartate
Step 4 of 5: Homoserine kinase, gene thrB (SAB1188), UniProt Q2YXT6, EC 2.7.1.39
  L-homoserine + ATP = O-phospho-L-homoserine + ADP + H(+) [RHEA:13985]
  Location: Cytoplasm
  Function: Catalyzes the ATP-dependent phosphorylation of L-homoserine to L-homoserine phosphate.
  Evidence for the pathway: by sequence model
